# Ptch2+Smo
Organism: Mus musculus

Ligands in cell-cell communication lists:
1. Dhh (Desert hedgehog protein): listed by CellChatDB v2, LIANA mouse consensus; HH signalling; secreted signaling; KEGG: mmu04340; PMID 25701396
2. Ihh (Indian hedgehog protein): listed by CellChatDB v2, LIANA mouse consensus; HH signalling; secreted signaling; KEGG: mmu04340; PMID 25701396
3. Shh (Sonic hedgehog protein): listed by CellChatDB v2, LIANA mouse consensus; HH signalling; secreted signaling; KEGG: mmu04340; PMID 25701396